RHEA:46244: palmitoyl-CoA 14-(E/Z)-desaturase

Enzyme classification: EC 1.14.19.32, palmitoyl-CoA 14-(E/Z)-desaturase
Equation: hexadecanoyl-CoA + 2 Fe(II)-[cytochrome b5] + O2 + 2 H(+) = (14E)-hexadecenoyl-CoA + 2 Fe(III)-[cytochrome b5] + 2 H2O
Left side:
- hexadecanoyl-CoA [palmitoyl-CoA(4−)]: CHEBI:57379; formula C37H62N7O17P3S, charge -4; SMILES CCCCCCCCCCCCCCCC(=O)SCCNC(=O)CCNC(=O)[C@H](O)C(C)(C)COP(=O)([O-])OP(=O)([O-])OC[C@H]1O[C@@H](n2cnc3c(N)ncnc32)[C@H](O)[C@@H]1OP(=O)([O-])[O-]
- O2 [dioxygen]: CHEBI:15379; formula O2, charge 0; SMILES O=O
- 2 x Fe(II)-[cytochrome b5]: GENERIC:10438; reactive part Fe(2+) (CHEBI:29033)
- 2 x H(+) [hydron]: CHEBI:15378; formula H, charge 1; SMILES [H+]
Right side:
- (14E)-hexadecenoyl-CoA [(14E)-hexadecenoyl-CoA(4−)]: CHEBI:85927; formula C37H60N7O17P3S, charge -4; SMILES C/C=C/CCCCCCCCCCCCC(=O)SCCNC(=O)CCNC(=O)[C@H](O)C(C)(C)COP(=O)([O-])OP(=O)([O-])OC[C@H]1O[C@@H](n2cnc3c(N)ncnc32)[C@H](O)[C@@H]1OP(=O)([O-])[O-]
- 2 x Fe(III)-[cytochrome b5]: GENERIC:10439; reactive part Fe(3+) (CHEBI:29034)
- 2 x H2O [water]: CHEBI:15377; formula H2O, charge 0; SMILES O
Reaction SMILES (left to right): CCCCCCCCCCCCCCCC(=O)SCCNC(=O)CCNC(=O)[C@H](O)C(C)(C)COP(=O)([O-])OP(=O)([O-])OC[C@H]1O[C@@H](N2C=NC3=C2N=CN=C3N)[C@H](O)[C@@H]1OP(=O)([O-])[O-].[Fe+2].[Fe+2].O=O.[H+].[H+]>>C/C=C/CCCCCCCCCCCCC(=O)SCCNC(=O)CCNC(=O)[C@H](O)C(C)(C)COP(=O)([O-])OP(=O)([O-])OC[C@H]1O[C@@H](N2C=NC3=C2N=CN=C3N)[C@H](O)[C@@H]1OP(=O)([O-])[O-].[Fe+3].[Fe+3].[H]O[H].[H]O[H]
Status: approved, chemically balanced.
Cross-references: MetaCyc RXN-16230; KEGG R11011

Literature: PMID:12237399, PMID:17360547, PMID:18992816
